00254 - Aflatoxin biosynthesis in Parageobacillus thermoglucosidasius
Subsystem of Parageobacillus thermoglucosidasius NCIMB 11955 genome-scale model (BioModels BIOMD0000001084), a genome-scale metabolic model of Parageobacillus thermoglucosidasius. It holds 1 reaction and 3 genes.

1. acetyl-CoA:carbon-dioxide ligase (ADP-forming), EC 6.4.1.2
   ATP + Acetyl-CoA + HCO3- => Malonyl-CoA + ADP + Orthophosphate  (cytosol)
   Genes: RTMO00015 or RTMO02432 or RTMO02431

Genes: RTMO00015, RTMO02432, RTMO02431